MNXR97870: Xenobiotic transport

Reaction: Ebastine (MNXM51766) [side 1] = Ebastine (MNXM51766) [side 2]
Mass and charge balanced. Transport between compartments.

The same reaction in each source database:
- BiGG EBASTINEte (Xenobiotic transport): Ebastine c [cytosol] = Ebastine c [extracellular]
- BiGG EBASTINEtr (Xenobiotic transport): Ebastine c [cytosol] = Ebastine c [endoplasmic reticulum]
- BiGG EX_ebastine_e (Ebastine exchange): Ebastine c [model boundary] = Ebastine c [extracellular]
- VMH EBASTINEte: ebastine [extracellular] => ebastine [cytosol]
- VMH EBASTINEtr: ebastine [endoplasmic reticulum] => ebastine [cytosol]
